Pathway figure: Possible mechanisms involving MAPK pathway of immune dysregulation in the pathogenesis of vitiligo
Paper: Role of MAPK Pathways in the Pathogenesis of Vitiligo. Yuexi Liu, et al. Curr Issues Mol Biol. 2026 Jun;48(6). PMC13297630, F4
Possible Homo sapiens genes, matched automatically to the figure's text: CXCL9, CXCL10, CXCL16, CXCR3, IL2RA, STAT1, FOXP3

Caption: Possible mechanisms involving MAPK pathway of immune dysregulation in the pathogenesis of vitiligo. DC, dendritic cells; IL, interleukin; Th17, T helper 17; Treg, Regulatory T cell; STING, stimulator of interferon genes; TGF-β2, transforming growth factor-beta 2; TNF-α, tumor necrosis factor alpha; STAT, signal transducers and activators of transcription. Created in BioRender. Liu, C. (2026) https://BioRender.com/lzj9btn
